MNXR206451: reaction in the MetaNetX namespace

Reaction: beta-D-fructose = Psicopyranose
Mass and charge balanced.
Compounds:
- beta-D-fructose (MNXM1364098; chebi:28645), C6H12O6, charge 0, SMILES OC[C@H]1O[C@](O)(CO)[C@@H](O)[C@@H]1O
- Psicopyranose (MNXM1372105; chebi:187912), C6H12O6, charge 0, SMILES OCC1(O)OC[C@@H](O)[C@@H](O)[C@H]1O

The same reaction in each source database:
- VMH PSICSE: D-Psicose => D-Fructose
